3-Hydroxy-isopentyl-CoA = 3-Methylbut-2-enoyl-CoA + H2O ( Valine,Leucine and Isoleucine degradation )
Source: INOH, through Pathway Commons. Organism: Homo sapiens.
Pathway Commons derived these pairs by rule from the database's reactions. Any PMIDs belong to those reactions, and may not test the pair. Where INOH names a whole class, such as kinases, every member is listed, tested or not.

Network:
Each of 3-methylbut-2-enoyl-CoA, 3-hydroxy-3-methylbutyl-CoA is consumed under control of ECHS1, EHHADH, HADHA.
3-methylbut-2-enoyl-CoA is used to produce 3-hydroxy-3-methylbutyl-CoA.
3-hydroxy-3-methylbutyl-CoA is used to produce 3-methylbut-2-enoyl-CoA.
Each of ECHS1, EHHADH, HADHA controls production of 3-hydroxy-3-methylbutyl-CoA, 3-methylbut-2-enoyl-CoA.

Genes (3): ECHS1, EHHADH, HADHA
Small molecules (2): 3-hydroxy-3-methylbutyl-CoA; 3-methylbut-2-enoyl-CoA